MNXR169934: monocyclic monoterpene ketone monooxygenase

Reaction: (1S,4R)-isodihydrocarvone + H(+) + O2 + NADPH = (3S,6R)-6-isopropenyl-3-methyloxepan-2-one + NADP(+) + H2O
Mass and charge balanced.
Compounds:
- (1S,4R)-isodihydrocarvone (MNXM1863; chebi:166), C10H16O, charge 0, SMILES C=C(C)[C@@H]1CC[C@H](C)C(=O)C1
- H(+) (MNXM1; mnx:PROTON), H, charge 1, SMILES [H+]
- O2 (MNXM735438; chebi:15379), O2, charge 0, SMILES O=O
- NADPH (MNXM738702; chebi:57783), C21H26N7O17P3, charge -4, SMILES NC(=O)C1=CN([C@@H]2O[C@H](COP(=O)([O-])OP(=O)([O-])OC[C@H]3O[C@@H](N4C=NC5=C4N=CN=C5N)[C@H](OP(=O)([O-])[O-])[C@@H]3O)[C@@H](O)[C@H]2O)C=CC1
- (3S,6R)-6-isopropenyl-3-methyloxepan-2-one (MNXM5373; chebi:64232), C10H16O2, charge 0, SMILES C=C(C)[C@H]1CC[C@H](C)C(=O)OC1
- NADP(+) (MNXM5; chebi:58349), C21H25N7O17P3, charge -3, SMILES NC(=O)C1=CC=C[N+]([C@@H]2O[C@H](COP(=O)([O-])OP(=O)([O-])OC[C@H]3O[C@@H](N4C=NC5=C4N=CN=C5N)[C@H](OP(=O)([O-])[O-])[C@@H]3O)[C@@H](O)[C@H]2O)=C1
- H2O (WATER; mnx:WATER), H2O, charge 0, SMILES [H]O[H]
EC numbers: 1.14.13.105 (monocyclic monoterpene ketone monooxygenase)

The same reaction in each source database:
- Rhea 52828: (1S,4R)-isodihydrocarvone + NADPH + O2 + H(+) = (3S,6R)-6-isopropenyl-3-methyloxepan-2-one + NADP(+) + H2O
